Integrin alphaXbeta2 signaling
KEGG network element N01998, Homo sapiens
Type: Reference

[Definition]
(iC3b,FG,ICAM1/4) -> ITGAX+ITGB2 -> (Adaptor,FAK,Src)

[Steps]
Step 1: (iC3b,FG,ICAM1/4) ((C3, (FGA, FGB, FGG), (ICAM1, ICAM4))) activates ITGAX+ITGB2.
Step 2: ITGAX+ITGB2 activates (Adaptor,FAK,Src) ((((FLNA, FLNB), (TLN1, TLN2), (ACTN4, ACTN1), PXN, VCL, (FERMT1, FERMT2, FERMT3), (PARVA, PARVB, PARVG), (LIMS1, LIMS2)), PTK2, SRC)).

[Genes]
C3; complement C3 (GeneID 718)
FGA; fibrinogen alpha chain (GeneID 2243)
FGB; fibrinogen beta chain (GeneID 2244)
FGG; fibrinogen gamma chain (GeneID 2266)
ICAM1; intercellular adhesion molecule 1 (GeneID 3383)
ICAM4; intercellular adhesion molecule 4 (Landsteiner-Wiener blood group) (GeneID 3386)
ITGAX; integrin subunit alpha X (GeneID 3687)
ITGB2; integrin subunit beta 2 (GeneID 3689)
FLNA; filamin A (GeneID 2316)
FLNB; filamin B (GeneID 2317)
TLN1; talin 1 (GeneID 7094)
TLN2; talin 2 (GeneID 83660)
ACTN4; actinin alpha 4 (GeneID 81)
ACTN1; actinin alpha 1 (GeneID 87)
PXN; paxillin (GeneID 5829)
VCL; vinculin (GeneID 7414)
FERMT1; FERM domain containing kindlin 1 (GeneID 55612)
FERMT2; FERM domain containing kindlin 2 (GeneID 10979)
FERMT3; FERM domain containing kindlin 3 (GeneID 83706)
PARVA; parvin alpha (GeneID 55742)
PARVB; parvin beta (GeneID 29780)
PARVG; parvin gamma (GeneID 64098)
LIMS1; LIM zinc finger domain containing 1 (GeneID 3987)
LIMS2; LIM zinc finger domain containing 2 (GeneID 55679)
PTK2; protein tyrosine kinase 2 (GeneID 5747)
SRC; SRC proto-oncogene, non-receptor tyrosine kinase (GeneID 6714)

[Network maps]
Integrin signaling (nt06548)

[Pathways]
Integrin signaling (map04518)

[References]
Goodman SL and Picard M. Integrins as therapeutic targets. Trends Pharmacol Sci 33:405-12 (2012) doi:10.1016/j.tips.2012.04.002
Takada Y et al. The integrins. Genome Biol 8:215 (2007) doi:10.1186/gb-2007-8-5-215
Pang X et al. Targeting integrin pathways: mechanisms and advances in therapy. Signal Transduct Target Ther 8:1 (2023) doi:10.1038/s41392-022-01259-6
